MNXR119884: reaction in the MetaNetX namespace

Reaction: N1-Hydroxy-roquefortine C + a reduced flavin + O2 = Roquefortine L + an oxidized flavin + 2 H2O
Not balanced or not checked.
EC numbers: 1.14.14

The same reaction in each source database:
- MetaCyc RXN-16142: N1-hydroxy-roquefortine C + a reduced [NADPH-hemoprotein reductase] + dioxygen => roquefortine L + an oxidized [NADPH-hemoprotein reductase] + 2 H2O
